rubiginosins biosynthetic gene cluster (FunBGCs FBGC00171)

Organism: Hypoxylon rubiginosum MUCL 52887
Core enzymes: NR-PKS

Genes, in cluster order
- hraza1G (UOS85798.1): transcription factor Hraza1G
- hraza1A (UOS85799.1): polyketide synthase Hraza1A
- hraza1F (UOS85800.1): short-chain dehydrogenase/reductase Hraza1F
- hraza1C (UOS85801.1): major facilitator superfamily transporter Hraza1C
- hraza1B (UOS85802.1): dehydrogenase Hraza1B

References: doi:10.1002/ejoc.202001661